Reaction: 1-formylpyrrolizidine + H(+) + 2 NH4(+) + 2 H2O2 = sym-homospermidine + 2 O2 + H2O
Mass and charge balanced.
Compounds:
- 1-formylpyrrolizidine (MNXM1559976; metacycM:CPD-26262), C8H13NO, charge 0, SMILES O=C[C@H]1CCN2CCC[C@H]12
- H(+) (MNXM1; mnx:PROTON), H, charge 1, SMILES [H+]
- NH4(+) (MNXM729302; chebi:28938), H4N, charge 1, SMILES [H][N+]([H])([H])[H]
- H2O2 (MNXM732620; chebi:16240), H2O2, charge 0, SMILES [H]OO[H]
- sym-homospermidine (MNXM1778; chebi:57811), C8H24N3, charge 3, SMILES [NH3+]CCCC[NH2+]CCCC[NH3+]
- O2 (MNXM735438; chebi:15379), O2, charge 0, SMILES O=O
- H2O (WATER; mnx:WATER), H2O, charge 0, SMILES [H]O[H]

The same reaction in each source database:
- KEGG: sym-Homospermidine + 2 Oxygen + H2O <=> 1-Formylpyrrolizidine + 2 Hydrogen peroxide + 2 Ammonia
- MetaCyc: sym-homospermidine + 2 dioxygen + H2O => 1-formylpyrrolizidine + 2 hydrogen peroxide + 2 ammonia + 3 H+
- Rhea: sym-homospermidine + 2 O2 + H2O = 1-formylpyrrolizidine + 2 H2O2 + 2 NH4(+)

Names: homospermidine:oxygen oxidase (deaminating, cyclizing); homospermidine oxidase
EC numbers: 1.4.3.27 (homospermidine oxidase)
Source identifiers: KEGG R13141, MetaCyc RXN-23694, Rhea 77907
MetaNetX MNXR202769
